Pathway figure: STING signaling pathway inhibition by STINGB in various ways and at various steps
Paper: Immunomodulatory Gene-Splicing Dysregulation in Tumorigenesis: Unmasking the Complexity. Lorraine Tshegofatso Maebele, et al. Molecules. 2023 Aug;28(16). PMC10458946, F6
Text mining of the figure suggests these Homo sapiens genes: TBK1, CGAS, CTD

Caption: STING signaling pathway inhibition by STING-β in various ways and at various steps. (A) The splicing of the STING pre-mRNA produces a mature mRNA molecule that can be translated to generate a STING-β protein isoform lacking a membrane binding domain but has a CTD domain that enables its binding to STING ligands. (B) The interaction of STING-β with the cGAMP blocks cGAMP binding to the membrane-bound STING isoform resulting in the inhibition of all the upcoming interactions. (C) The cGAMP bound STING-β and STING heterodimer complex cannot relocate to the Golgi body due to STING-β’s lack of transmembrane domain. (D) STING-β may bind to the free TBK1 and block its interaction with the cGAMP-STING homodimer complex preventing the NF-kB and IRF3 activation and subsequent cytokine production. Image created with BioRender.com, accessed on 17 May 2023
